Pathway figure: Nuclear DNA damage signalling to mitochondria in ageing
Paper: Nuclear DNA damage signalling to mitochondria in ageing. Evandro Fei Fang, et al. Nat Rev Mol Cell Biol. ;17(5):308-321. PMC5161407, F4
Text mining of the figure suggests these Homo sapiens genes: ATG101, ATG13, ULK1, PINK1, FAS, FADD, CASP8, BAD, BID, BAX, CASP3, APAF1, CASP9, ATM, DRAM1, SIRT1, TSC2

Caption: a | Apoptosis can be initiated through intrinsic or extrinsic pathways. The intrinsic pathways can be initiated by genotoxic stress, leading to the activation of p53 and transcriptional upregulation of pro-apoptotic factors such as BAD, BAX and BID. If the stress is sustained or high enough, BAD and BAX accumulation results in the permeabilization of the outer mitochondrial membrane and release of cytochrome C (CytC) that can associate with apoptosis-activating factor 1 (APAF1) and activate caspase 9 (CASP9). CASP9 activation leads to CASP3 activation and initiation of apoptosis. The extrinsic pathway can be initiated through activation of the FAS receptor. This leads to FAS-associated death domain protein (FADD)-mediated activation of CASP8, resulting in CASP3 activation. Notably, there is considerable crosstalk between intrinsic and extrinsic pathways. b | Selective mitophagy is regulated through factors such as PTEN-induced putative kinase 1 (PINK1) and the E3-ubiquitin ligase parkin. Initially, mitochondrial damage causes loss of the mitochondrial membrane potential (Δψ). This leads to the retention of PINK1 at the outer mitochondrial membrane and phosphorylation of outer membrane proteins. Concomitantly, parkin is activated, leading to ubiquitylation of outer membrane proteins. PINK1 phosphorylates ubiquitin that recruits adaptor proteins such as optineurin (OPT), nuclear dot protein 52 (NDP52) and p62, leading to recruitment of the UNC51-like kinase 1 (ULK1) complex (consisting of proteins such as autophagy-related protein 101 (ATG101), ATG13 and FIP200) and to the formation of a double lipid membrane-bound vesicle, the autophagosome. The adaptor proteins (OPT, p62 and NDP52) interact with the autophagosome through light chain 3 (LC3), a small protein that coats the autophagosome. The entire mitochondrion will eventually become engulfed in the autophagosome, which will fuse with a lysosome leading to degradation of the mitochondrion. c | Ataxia telangiectasia mutated (ATM) is activated by breaks in DNA and possibly also by oxidative stress (O2−). At low levels of DNA damage stress, ATM activation leads to phosphorylation, ubiquitylation and activation of the NEMO JNK (NF-κB essential modulator Jun N-terminal kinase) pathway that stimulates mitophagy. ATM also phosphorylates the pro-apoptotic factor BID to inhibit apoptotic signalling. At high levels of stress, ATM phosphorylates and activates p53, which propagates pro-apoptotic signals. d | p53 has been well characterized in the response to genotoxic stimuli, in which it transcriptionally activates pro-apoptotic proteins such as BAX and p21 while simultaneously inhibiting the ULK1-containing autophagy-initiating complex. In addition, p53 activation may lead to decreased expression of parkin and decreased activation of parkin PINK1-mediated mitophagy. At lower levels of stress, p53 can stimulate mitophagy through the activation of DNA damage-regulated autophagy modulator protein 1 (DRAM1), which stimulates p62-mediated mitophagy. e | Sirtuin 1 (SIRT1) regulates both mitophagy and apoptosis. At low levels of DNA damage, nuclear SIRT1 can be activated to facilitate DNA repair. After lethal levels of nuclear DNA damage, SIRT1 is inhibited by the DNA damage response, leading to p53 acetylation and cell death. Loss of SIRT1 activity decreases the stimulation of mitophagy through peroxisome proliferator-activated receptor-γco-activator 1α (PGC1α)- and AMP-activated kinase (AMPK)-dependent pathways. SIRT1 regulates mitochondrial biogenesis and mitophagy through deacetylation of PGC1α, and it also interacts with AMPK to regulate mitophagy through mutual activation: AMPK activates SIRT1 by increasing the ratio of NAD+/NADH, and it is activated by SIRT1 through deacetylation of liver kinase B1 (LKB1), an AMPK activator. Furthermore, AMPK phosphorylates and activates the mTORC1 inhibitor protein tuberous sclerosis complex 2 (TSC2), thereby further activating autophagy. AMPK also positively regulates PGC1α activity, which stimulates mitochondrial biogenesis and activates forkhead box protein O 3A, leading to activation of stress response and pro-survival pathways. NAM, nicotinamide.
